A biosynthetic gene cluster
Organism:   Thermomonospora curvata DSM43183 (NCBI taxon 471852)
Biosynthetic class: ribosomal, RiPP (RiPP type Lanthipeptide)
Locus: CP001738, positions 424733-430131. Evidence linking the locus to the compound: Heterologous expression [doi:10.1002/anie.202302490]
Annotation: completeness complete, quality low, entry pending.

Genes, in cluster order
Tcur_0376 (ACY95977.1; 865 aa, - strand): serine/threonine protein kinase. predicted role: biosynthetic; domains Pkinase, LANC_like
Tcur_0377 (ACY95978.1; 51 aa, - strand): hypothetical protein
Tcur_0378 (ACY95979.1; 51 aa, - strand): hypothetical protein
Tcur_0379 (ACY95980.1; 321 aa, + strand): daunorubicin resistance ABC transporter ATPase subunit. predicted role: transport
Tcur_0380 (ACY95981.1; 280 aa, + strand): ABC-2 type transporter. predicted role: transport

References: doi:10.1002/anie.202302490

This cluster makes Curvocidin A (MIBiG BGC0002878).

Compounds
Curvocidin A: C101H143N27O30S3, 2309.9656 Da; class Macrocyclic; SMILES CC[C@H](C)[C@@H]1NC(=O)[C@H]2NC(=O)[C@H](Cc3ccc(O)cc3)NC(=O)CNC(=O)[C@H](Cc3c[nH]c4ccccc34)NC(=O)[C@H](Cc3c[nH]cn3)NC(=O)[C@H](CS[C@@H]2C)NC(=O)[C@@H](NC(=O)[C@H]2NC(=O)[C@H](CS[C@H](C)[C@H](NC(=O)[C@H](CO)NC(=O)[C@H](Cc3ccccc3)NC(=O)[C@H](CC(O)=O)NC(=O)[C@H](CC(O)=O)NC(=O)[C@H](CS[C@@H]2C)NC(=O)[C@H](CC(C)C)NC1=O)C(=O)N[C@@H](CCCNC(N)=N)C(=O)N[C@@H](CO)C(O)=O)NC(=O)[C@@H](NC(=O)CN)[C@@H](C)O)C(C)C; bioactivity: antibacterial at 128.0 µg/mL; structure evidence: MS/MS [doi:10.1002/anie.202302490]; Chemical derivatisation [doi:10.1002/anie.202302490]